Reaction: Phosphatidylethanolamine(16:0/18:0) (MNXM1093847) + CoA (MNXM727276) = octadecanoyl-CoA (MNXM1104352) + 1-hexadecanoyl-sn-glycero-3-phosphoethanolamine (MNXM32511)
Not balanced or not checked.
Compounds:
- Phosphatidylethanolamine(16:0/18:0) (MNXM1093847; biggM:pe160180)
- CoA (MNXM727276; chebi:57287), C21H32N7O16P3S, charge -4, SMILES CC(C)(COP(=O)([O-])OP(=O)([O-])OC[C@H]1O[C@@H](N2C=NC3=C2N=CN=C3N)[C@H](O)[C@@H]1OP(=O)([O-])[O-])[C@@H](O)C(=O)NCCC(=O)NCCS
- octadecanoyl-CoA (MNXM1104352; chebi:57394), C39H66N7O17P3S, charge -4, SMILES CCCCCCCCCCCCCCCCCC(=O)SCCNC(=O)CCNC(=O)[C@H](O)C(C)(C)COP(=O)([O-])OP(=O)([O-])OC[C@H]1O[C@@H](N2C=NC3=C2N=CN=C3N)[C@H](O)[C@@H]1OP(=O)([O-])[O-]
- 1-hexadecanoyl-sn-glycero-3-phosphoethanolamine (MNXM32511; chebi:73004), C21H44NO7P, charge 0, SMILES CCCCCCCCCCCCCCCC(=O)OC[C@@H](O)COP(=O)([O-])OCC[NH3+]

The same reaction in each source database:
- BiGG: Coenzyme A + Phosphatidylethanolamine(16:0/18:0) = Octadecanoyl-coa + 1-Acyl-sn-glycero-3-phosphoethanolamine (n-C16:0)

Names: 2-lysophosphatidylethanolamine O-acyl transferase (16:0/18:0)

Source identifiers: BiGG LPEAT_PALM_STC_sn2_c
MetaNetX MNXR159424
